Selenocysteinyl-tRNA(Sec) biosynthesis in Marinobacter nauticus (strain ATCC 700491 / DSM 11845 / VT8) (Marinobacter aquaeolei)

Class: Aminoacyl-tRNA biosynthesis

Sub-pathway: L-seryl-tRNA(Sec) from L-serine and tRNA(Sec)
Step 1 of 1: Serine--tRNA ligase, gene serS (Maqu_1547), UniProt A1U0W2, EC 6.1.1.11
  tRNA(Ser) + L-serine + ATP = L-seryl-tRNA(Ser) + AMP + diphosphate + H(+) [RHEA:12292]
  tRNA(Sec) + L-serine + ATP = L-seryl-tRNA(Sec) + AMP + diphosphate + H(+) [RHEA:42580]
  Location: Cytoplasm
  Function: Catalyzes the attachment of serine to tRNA(Ser). Is also able to aminoacylate tRNA(Sec) with serine, to form the misacylated tRNA L-seryl-tRNA(Sec), which will be further converted into selenocysteinyl-tRNA(Sec).
  Evidence for the pathway: by sequence model
